Uncharacterized protein YdiZ (ydiZ, b1724, UniProt P64479)

Organism: Escherichia coli K-12 MG1655
General function: cellular response to DNA damage stimulus

Gene Ontology:
Function: cellular response to DNA damage stimulus; endoribonuclease activity